Pathway: FMN biosynthesis
Organism: Aspergillus fischeri (strain ATCC 1020 / DSM 3700 / CBS 544.65 / FGSC A1164 / JCM 1740 / NRRL 181 / WB 181) (Neosartorya fischeri)

Class: Cofactor biosynthesis

Sub-pathway: FMN from riboflavin (ATP route)
Step 1 of 1: Riboflavin kinase, gene fmn1, UniProt A1DG00, EC 2.7.1.26
  riboflavin + ATP = FMN + ADP + H(+) [RHEA:14357]
  Cofactors: Zn(2+), Mg(2+)
  Function: Catalyzes the phosphorylation of riboflavin (vitamin B2) to form flavin mononucleotide (FMN) coenzyme.
